Caption: UvrD and NusA associate with RNAP throughout transcription elongation. Upon induction of the DNA damage response the concentration of UvrD increases (, ) resulting in UvrD dimerization and activation of its helicase activity. With the help of NusA, UvrD pushes RNAP backwards without collapsing the transcription bubble possibly using its helicase activity to unwind the upstream edge of the bubble. As with the Mfd-dependent TCR pathway, UvrD-dependent TCR joins general NER at the damage verification step. However, transcription elongation can resume after UvrD-dependent TCR with the assistance of anti-backtracking factors.
Paper: From Mfd to TRCF and Back Again – A Perspective on Bacterial Transcription-Coupled Nucleotide Excision Repair. Alexandra M. Deaconescu, et al. Photochem Photobiol. ;93(1):268-279. PMC5672955, F4
Pathway figure: From Mfd to TRCF and Back Again – A Perspective on Bacterial Transcription-Coupled Nucleotide Excision Repair
